Pathway figure: Proposed model for the flow of electrons during sulfate respiration in D
Paper: Genetics and Molecular Biology of the Electron Flow for Sulfate Respiration in Desulfovibrio. Kimberly L. Keller, et al. Front Microbiol. 2011;2:135. PMC3129016, F1

Caption: Proposed model for the flow of electrons during sulfate respiration in D. vulgaris Hildenborough. Abbreviations: QmoABC, Quinone-interacting membrane-bound oxidoreductase (DVU0848–0850); Ldhs, lactate dehydrogenases (nine annotated); Coo Hase, CO-induced membrane-bound hydrogenase (DVU2286–2293); Hase(s), periplasmic hydrogenases (four annotated); TpI-c3, Type-1 tetraheme cytochrome c3 (DVU3171); QrcABCD, Type-1 cytochrome c3:menaquinone oxidoreductase, formerly molybdopterin oxidoreductase (DVU0692–0695); DsrMKJOP, (DVU1290–1286); and MK, Menaquinone pool. Red, dashed lines and (?) indicate metabolic pathways for which less evidence is available. The reaction arrows were drawn as unidirectional for clarity of the model and electron flow. Pathway description is given in text.
